EC 2.1.1.192: 23S rRNA (adenine(2503)-C(2))-methyltransferase (part 1 of 2)

Class: Transferases (EC 2.-.-.-) > Transferring one-carbon groups (EC 2.1.-.-) > Methyltransferases (EC 2.1.1.-)
Reaction catalysed:
- adenosine(2503) in 23S rRNA + 2 reduced [2Fe-2S]-[ferredoxin] + 2 S-adenosyl-L-methionine = 2-methyladenosine(2503) in 23S rRNA + 5'-deoxyadenosine + L-methionine + 2 oxidized [2Fe-2S]-[ferredoxin] + S-adenosyl-L-homocysteine
- adenosine(37) in tRNA + 2 reduced [2Fe-2S]-[ferredoxin] + 2 S-adenosyl-L-methionine = 2-methyladenosine(37) in tRNA + 5'-deoxyadenosine + L-methionine + 2 oxidized [2Fe-2S]-[ferredoxin] + S-adenosyl-L-homocysteine
Rhea reactions: adenosine(2503) in 23S rRNA + 2 reduced [2Fe-2S]-[ferredoxin] + 2 S-adenosyl-L-methionine = 2-methyladenosine(2503) in 23S rRNA + 5'-deoxyadenosine + L-methionine + 2 oxidized [2Fe-2S]-[ferredoxin] + S-adenosyl-L-homocysteine (RHEA:42916); adenosine(37) in tRNA + 2 reduced [2Fe-2S]-[ferredoxin] + 2 S-adenosyl-L-methionine = 2-methyladenosine(37) in tRNA + 5'-deoxyadenosine + L-methionine + 2 oxidized [2Fe-2S]-[ferredoxin] + S-adenosyl-L-homocysteine (RHEA:43332)
Comments:
- This enzyme is a member of the 'AdoMet radical' (radical SAM) family.
- S-adenosyl-L-methionine acts as both a radical generator and as the source of the appended methyl group.
- RlmN first transfers an CH2 group to a conserved cysteine (Cys(355) in Escherichia coli), the generated radical from a second S-adenosyl-L-methionine then attacks the methyl group, exctracting a hydrogen.
- The formed radical forms a covalent intermediate with the adenine group of the tRNA.
- RlmN is an endogenous enzyme used by the cell to refine functions of the ribosome in protein synthesis.
- The enzyme methylates adenosine by a radical mechanism with CH2 from the S-adenosyl-L-methionine and retention of the hydrogen at C-2 of adenosine(2503) of 23S rRNA.
- It will also methylate 8-methyladenosine(2503) of 23S rRNA (cf. EC 2.1.1.224).
Cofactors recorded on its proteins: [4Fe-4S] cluster (637)

Swiss-Prot proteins (637 in 633 organisms):
- Acaryochloris marina (strain MBIC 11017): rlmN (B0C9F4)
- Acetivibrio thermocellus (strain ATCC 27405 / DSM 1237 / JCM 9322 / NBRC 103400 / NCIMB 10682 / NRRL B-4536 / VPI 7372) (Clostridium thermocellum): rlmN (A3DCX9)
- Acholeplasma laidlawii (strain PG-8A): rlmN (A9NEU7)
- Acidiphilium cryptum (strain JF-5): rlmN (A5G209)
- Acidothermus cellulolyticus (strain ATCC 43068 / DSM 8971 / 11B): rlmN (A0LV48)
- Acidovorax sp. (strain JS42): rlmN (A1W574)
- Acinetobacter baumannii (strain AB0057): rlmN (B7I5G4)
- Acinetobacter baumannii (strain AB307-0294): rlmN (B7H072)
- Acinetobacter baumannii (strain ACICU): rlmN (B2I3E2)
- Acinetobacter baumannii (strain ATCC 17978 / DSM 105126 / CIP 53.77 / LMG 1025 / NCDC KC755 / 5377): rlmN (A3M208)
- Acinetobacter baumannii (strain AYE): rlmN (B0V4U0)
- Acinetobacter baumannii (strain SDF): rlmN (B0VKS2)
- Acinetobacter baylyi (strain ATCC 33305 / BD413 / ADP1): rlmN (Q6FEM6)
- Actinobacillus pleuropneumoniae serotype 3 (strain JL03): rlmN (B0BQK6)
- Actinobacillus pleuropneumoniae serotype 5b (strain L20): rlmN (A3N1S4)
- Actinobacillus succinogenes (strain ATCC 55618 / DSM 22257 / CCUG 43843 / 130Z): rlmN (A6VQX9)
- Aeromonas hydrophila subsp. hydrophila (strain ATCC 7966 / DSM 30187 / BCRC 13018 / CCUG 14551 / JCM 1027 / KCTC 2358 / NCIMB 9240 / NCTC 8049): rlmN (A0KJ41)
- Aeromonas salmonicida (strain A449): rlmN (A4SP04)
- Agrobacterium fabrum (strain C58 / ATCC 33970) (Agrobacterium tumefaciens (strain C58)): rlmN (Q7CWI1)
- Akkermansia muciniphila (strain ATCC BAA-835 / DSM 22959 / JCM 33894 / BCRC 81048 / CCUG 64013 / CIP 107961 / Muc): rlmN (B2UNF2)
- Albidiferax ferrireducens (strain ATCC BAA-621 / DSM 15236 / T118) (Rhodoferax ferrireducens): rlmN (Q21W25)
- Alcanivorax borkumensis (strain ATCC 700651 / DSM 11573 / NCIMB 13689 / SK2): rlmN (Q0VND7)
- Aliarcobacter butzleri (strain RM4018) (Arcobacter butzleri): rlmN (A8EQW8)
- Aliivibrio fischeri (strain ATCC 700601 / ES114) (Vibrio fischeri): rlmN (Q5E775)
- Aliivibrio fischeri (strain MJ11) (Vibrio fischeri): rlmN (B5FAW9)
- Aliivibrio salmonicida (strain LFI1238) (Vibrio salmonicida (strain LFI1238)): rlmN (B6EGY4)
- Alkalilimnicola ehrlichii (strain ATCC BAA-1101 / DSM 17681 / MLHE-1): rlmN (Q0A989)
- Alkaliphilus metalliredigens (strain QYMF): rlmN (A6TRW3)
- Alkaliphilus oremlandii (strain OhILAs) (Clostridium oremlandii (strain OhILAs)): rlmN (A8MH89)
- Anaeromyxobacter dehalogenans (strain 2CP-C): rlmN (Q2IIC5)
- Anaeromyxobacter sp. (strain Fw109-5): rlmN (A7HCD6)
- Aquifex aeolicus (strain VF5): rlmN (O66732)
- Aromatoleum aromaticum (strain DSM 19018 / LMG 30748 / EbN1) (Azoarcus sp. (strain EbN1)): rlmN (Q5P7B0)
- Azoarcus olearius: rlmN (A1K3Y6)
- Azorhizobium caulinodans (strain ATCC 43989 / DSM 5975 / JCM 20966 / LMG 6465 / NBRC 14845 / NCIMB 13405 / ORS 571): rlmN (A8IQ73)
- Bacillus anthracis: rlmN (Q81WH4)
- Bacillus anthracis (strain A0248): rlmN (C3P635)
- Bacillus anthracis (strain CDC 684 / NRRL 3495): rlmN (C3L763)
- Bacillus cereus (strain 03BB102): rlmN (C1EP88)
- Bacillus cereus (strain AH187): rlmN (B7HLJ7)
- Bacillus cereus (strain AH820): rlmN (B7JJV1)
- Bacillus cereus (strain ATCC 10987 / NRS 248): rlmN (Q732K6)
- Bacillus cereus (strain ATCC 14579 / DSM 31 / CCUG 7414 / JCM 2152 / NBRC 15305 / NCIMB 9373 / NCTC 2599 / NRRL B-3711): rlmN (Q819U3)
- Bacillus cereus (strain B4264): rlmN (B7HDY7)
- Bacillus cereus (strain G9842): rlmN (B7IUM3)
- Bacillus cereus (strain Q1): rlmN (B9IVF3)
- Bacillus cereus (strain ZK / E33L): rlmN (Q636G2)
- Bacillus cytotoxicus (strain DSM 22905 / CIP 110041 / 391-98 / NVH 391-98): rlmN (A7GRJ4)
- Bacillus licheniformis (strain ATCC 14580 / DSM 13 / JCM 2505 / CCUG 7422 / NBRC 12200 / NCIMB 9375 / NCTC 10341 / NRRL NRS-1264 / Gibson 46): rlmN (Q65JS3)
- Bacillus mycoides (strain KBAB4) (Bacillus weihenstephanensis): rlmN (A9VTA2)
- Bacillus pumilus (strain SAFR-032): rlmN (A8FD40)
- Bacillus subtilis (strain 168): rlmN (O34617)
- Bacillus thuringiensis (strain Al Hakam): rlmN (A0RHN7)
- Bacillus thuringiensis subsp. konkukian (strain 97-27): rlmN (Q6HEV1)
- Bacillus velezensis (strain DSM 23117 / BGSC 10A6 / LMG 26770 / FZB42) (Bacillus amyloliquefaciens subsp. plantarum): rlmN (A7Z4J5)
- Bacteroides fragilis (strain ATCC 25285 / DSM 2151 / CCUG 4856 / JCM 11019 / LMG 10263 / NCTC 9343 / Onslow / VPI 2553 / EN-2): rlmN (Q5LGK5)
- Bacteroides fragilis (strain YCH46): rlmN (Q64XE8)
- Bacteroides thetaiotaomicron (strain ATCC 29148 / DSM 2079 / JCM 5827 / CCUG 10774 / NCTC 10582 / VPI-5482 / E50): rlmN (Q89ZK5)
- Bartonella bacilliformis (strain ATCC 35685 / KC583 / Herrer 020/F12,63): rlmN (A1UUF7)
- Bartonella henselae (strain ATCC 49882 / DSM 28221 / CCUG 30454 / Houston 1) (Rochalimaea henselae): rlmN (Q6G592)
- Bartonella quintana (strain Toulouse) (Rochalimaea quintana): rlmN (Q6G1C0)
- Bartonella tribocorum (strain DSM 28219 / CCUG 45778 / CIP 105476 / IBS 506): rlmN (A9IL44)
- Bdellovibrio bacteriovorus (strain ATCC 15356 / DSM 50701 / NCIMB 9529 / HD100): rlmN (Q6MPV7)
- Beijerinckia indica subsp. indica (strain ATCC 9039 / DSM 1715 / NCIMB 8712): rlmN (B2IGZ5)
- Bifidobacterium adolescentis (strain ATCC 15703 / DSM 20083 / NCTC 11814 / E194a): rlmN (A1A1I4)
- Bifidobacterium longum (strain NCC 2705): rlmN (Q8G481)
- Blochmanniella pennsylvanica (strain BPEN): rlmN (Q492D9)
- Bordetella avium (strain 197N): rlmN (Q2KY87)
- Bordetella bronchiseptica (strain ATCC BAA-588 / NCTC 13252 / RB50) (Alcaligenes bronchisepticus): rlmN (Q7WHM8)
- Bordetella parapertussis (strain 12822 / ATCC BAA-587 / NCTC 13253): rlmN (Q7W6P5)
- Bordetella pertussis (strain Tohama I / ATCC BAA-589 / NCTC 13251): rlmN (Q7VWK8)
- Bordetella petrii (strain ATCC BAA-461 / DSM 12804 / CCUG 43448 / CIP 107267 / Se-1111R): rlmN (A9IK57)
- Bradyrhizobium diazoefficiens (strain JCM 10833 / BCRC 13528 / IAM 13628 / NBRC 14792 / USDA 110): rlmN (Q89X03)
- Bradyrhizobium sp. (strain BTAi1 / ATCC BAA-1182): rlmN (A5E8P3)
- Bradyrhizobium sp. (strain ORS 278): rlmN (A4YJY2)
- Brucella abortus (strain 2308): rlmN (Q2YNV3)
- Brucella abortus (strain S19): rlmN (B2S7X6)
- Brucella abortus biovar 1 (strain 9-941): rlmN (Q57FT9)
- Brucella anthropi (strain ATCC 49188 / DSM 6882 / CCUG 24695 / JCM 21032 / LMG 3331 / NBRC 15819 / NCTC 12168 / Alc 37) (Ochrobactrum anthropi): rlmN (A6WV17)
- Brucella canis (strain ATCC 23365 / NCTC 10854 / RM-666): rlmN (A9M6S9)
- Brucella melitensis biotype 1 (strain ATCC 23456 / CCUG 17765 / NCTC 10094 / 16M): rlmN (Q8YEL1)
- Brucella melitensis biotype 2 (strain ATCC 23457): rlmN (C0RGD9)
- Brucella ovis (strain ATCC 25840 / 63/290 / NCTC 10512): rlmN (A5VN22)
- Brucella suis (strain ATCC 23445 / NCTC 10510): rlmN (B0CII9)
- Brucella suis biovar 1 (strain 1330): rlmN (Q8G374)
- Buchnera aphidicola subsp. Acyrthosiphon pisum (strain APS) (Acyrthosiphon pisum symbiotic bacterium): rlmN (P57373)
- Buchnera aphidicola subsp. Baizongia pistaciae (strain Bp): rlmN (Q89AK8)
- Buchnera aphidicola subsp. Cinara cedri (strain Cc): rlmN (Q057Q1)
- Buchnera aphidicola subsp. Schizaphis graminum (strain Sg): rlmN (Q8K9P5)
- Burkholderia ambifaria (strain ATCC BAA-244 / DSM 16087 / CCUG 44356 / LMG 19182 / AMMD) (Burkholderia cepacia (strain AMMD)): rlmN (Q0BEW5)
- Burkholderia ambifaria (strain MC40-6): rlmN (B1YR46)
- Burkholderia cenocepacia (strain ATCC BAA-245 / DSM 16553 / LMG 16656 / NCTC 13227 / J2315 / CF5610) (Burkholderia cepacia (strain J2315)): rlmN (B4EAX1)
- Burkholderia cenocepacia (strain HI2424): rlmN (A0K7T8)
- Burkholderia lata (strain ATCC 17760 / DSM 23089 / LMG 22485 / NCIMB 9086 / R18194 / 383): rlmN (Q39FQ7)
- Burkholderia mallei (strain ATCC 23344): rlmN (Q62JW2)
- Burkholderia mallei (strain NCTC 10229): rlmN (A2S2A0)
- Burkholderia mallei (strain NCTC 10247): rlmN (A3MK77)
- Burkholderia mallei (strain SAVP1): rlmN (A1V4K3)
- Burkholderia orbicola (strain AU 1054): rlmN (Q1BGX6)
- Burkholderia orbicola (strain MC0-3): rlmN (B1JT94)
- Burkholderia pseudomallei (strain 1106a): rlmN (A3NVX3)
- Burkholderia pseudomallei (strain 1710b): rlmN (Q3JRQ1)
- Burkholderia pseudomallei (strain 668): rlmN (A3NA56)
- Burkholderia pseudomallei (strain K96243): rlmN (Q63UT5)
- Burkholderia thailandensis (strain ATCC 700388 / DSM 13276 / CCUG 48851 / CIP 106301 / E264): rlmN (Q2SWE6)
- Burkholderia vietnamiensis (strain G4 / LMG 22486) (Burkholderia cepacia (strain R1808)): rlmN (A4JEP2)
- Caldanaerobacter subterraneus subsp. tengcongensis (strain DSM 15242 / JCM 11007 / NBRC 100824 / MB4) (Thermoanaerobacter tengcongensis): rlmN (Q8R9T4)
- Caldicellulosiruptor saccharolyticus (strain ATCC 43494 / DSM 8903 / Tp8T 6331): rlmN (A4XL78)
- Campylobacter concisus (strain 13826): rlmN (A7ZGB0)
- Campylobacter curvus (strain 525.92): rlmN (A7GVW3)
- Campylobacter fetus subsp. fetus (strain 82-40): rlmN (A0RRU0)
- Campylobacter hominis (strain ATCC BAA-381 / DSM 21671 / CCUG 45161 / LMG 19568 / NCTC 13146 / CH001A): rlmN (A7I414)
- Campylobacter jejuni (strain RM1221): rlmN (Q5HS83)
- Campylobacter jejuni subsp. doylei (strain ATCC BAA-1458 / RM4099 / 269.97): rlmN (A7H662)
- Campylobacter jejuni subsp. jejuni serotype O:2 (strain ATCC 700819 / NCTC 11168): rlmN (Q0P7R8)
- Campylobacter jejuni subsp. jejuni serotype O:23/36 (strain 81-176): rlmN (A1W1W6)
- Campylobacter jejuni subsp. jejuni serotype O:6 (strain 81116 / NCTC 11828): rlmN (A8FP27)
- Campylobacter lari (strain RM2100 / D67 / ATCC BAA-1060): rlmN (B9KEA4)
- Carboxydothermus hydrogenoformans (strain ATCC BAA-161 / DSM 6008 / Z-2901): rlmN (Q3AC22)
- Caulobacter sp. (strain K31): rlmN (B0T387)
- Caulobacter vibrioides (strain ATCC 19089 / CIP 103742 / CB 15) (Caulobacter crescentus): rlmN (Q9ABT6)
- Caulobacter vibrioides (strain NA1000 / CB15N) (Caulobacter crescentus): rlmN (B8GXM4)
- Cereibacter sphaeroides (strain ATCC 17023 / DSM 158 / JCM 6121 / CCUG 31486 / LMG 2827 / NBRC 12203 / NCIMB 8253 / ATH 2.4.1.) (Rhodobacter sphaeroides): rlmN (Q3IY22)
- Cereibacter sphaeroides (strain ATCC 17025 / ATH 2.4.3) (Rhodobacter sphaeroides): rlmN (A4WNI9)
- Cereibacter sphaeroides (strain ATCC 17029 / ATH 2.4.9) (Rhodobacter sphaeroides): rlmN (A3PFQ4)
- Cereibacter sphaeroides (strain KD131 / KCTC 12085) (Rhodobacter sphaeroides): rlmN (B9KQP1)
- Chelativorans sp. (strain BNC1): rlmN (Q11EE0)
- Chlorobaculum tepidum (strain ATCC 49652 / DSM 12025 / NBRC 103806 / TLS) (Chlorobium tepidum): rlmN (Q8KD71)
- Chlorobium chlorochromatii (strain CaD3): rlmN (Q3ASD4)
- Chlorobium limicola (strain DSM 245 / NBRC 103803 / 6330): rlmN (B3ED49)
- Chlorobium luteolum (strain DSM 273 / BCRC 81028 / 2530) (Pelodictyon luteolum): rlmN (Q3B4B8)
- Chlorobium phaeobacteroides (strain BS1): rlmN (B3EJF5)
- Chlorobium phaeobacteroides (strain DSM 266 / SMG 266 / 2430): rlmN (A1BGN4)
- Chlorobium phaeovibrioides (strain DSM 265 / 1930) (Prosthecochloris vibrioformis (strain DSM 265)): rlmN (A4SEQ5)
- Chloroflexus aurantiacus (strain ATCC 29366 / DSM 635 / J-10-fl): rlmN (A9WFY6)
- Chloroherpeton thalassium (strain ATCC 35110 / GB-78): rlmN (B3QS43)
- Christiangramia forsetii (strain DSM 17595 / CGMCC 1.15422 / KT0803) (Gramella forsetii): rlmN (A0LY94)
- Chromobacterium violaceum (strain ATCC 12472 / DSM 30191 / JCM 1249 / CCUG 213 / NBRC 12614 / NCIMB 9131 / NCTC 9757 / MK): rlmN (Q7NS85)
- Chromohalobacter israelensis (strain ATCC BAA-138 / DSM 3043 / CIP 106854 / NCIMB 13768 / 1H11) (Chromohalobacter salexigens): rlmN (Q1QTL1)
- Citrobacter koseri (strain ATCC BAA-895 / CDC 4225-83 / SGSC4696): rlmN (A8AD69)
- Clostridioides difficile (strain 630) (Peptoclostridium difficile): rlmN (Q182S0)
- Clostridium acetobutylicum (strain ATCC 824 / DSM 792 / JCM 1419 / IAM 19013 / LMG 5710 / NBRC 13948 / NRRL B-527 / VKM B-1787 / 2291 / W): rlmN (Q97IC4)
- Clostridium beijerinckii (strain ATCC 51743 / NCIMB 8052) (Clostridium acetobutylicum): rlmN (A6LSK1)
- Clostridium botulinum (strain ATCC 19397 / Type A): rlmN (A7FW72)
- Clostridium botulinum (strain Alaska E43 / Type E3): rlmN (B2V4B5)
- Clostridium botulinum (strain Eklund 17B / Type B): rlmN (B2THS9)
- Clostridium botulinum (strain Hall / ATCC 3502 / NCTC 13319 / Type A): rlmN (A5I4T4)
- Clostridium botulinum (strain Langeland / NCTC 10281 / Type F): rlmN (A7GG92)
- Clostridium botulinum (strain Loch Maree / Type A3): rlmN (B1KX56)
- Clostridium botulinum (strain Okra / Type B1): rlmN (B1IIL7)
- Clostridium novyi (strain NT): rlmN (A0Q112)
- Clostridium perfringens (strain 13 / Type A): rlmN (Q8XJL6)
- Clostridium perfringens (strain ATCC 13124 / DSM 756 / JCM 1290 / NCIMB 6125 / NCTC 8237 / Type A): rlmN (Q0TPL4)
- Clostridium perfringens (strain SM101 / Type A): rlmN (Q0SS81)
- Clostridium tetani (strain Massachusetts / E88): rlmN (Q895P8)
- Colwellia psychrerythraea (strain 34H / ATCC BAA-681) (Vibrio psychroerythus): rlmN (Q47WB7)
- Corynebacterium diphtheriae (strain ATCC 700971 / NCTC 13129 / Biotype gravis): rlmN (Q6NGK9)
- Corynebacterium efficiens (strain DSM 44549 / YS-314 / AJ 12310 / JCM 11189 / NBRC 100395): rlmN (Q8FP78)
- Corynebacterium glutamicum (strain ATCC 13032 / DSM 20300 / JCM 1318 / BCRC 11384 / CCUG 27702 / LMG 3730 / NBRC 12168 / NCIMB 10025 / NRRL B-2784 / 534): rlmN (Q8NP06)
- Corynebacterium glutamicum (strain R): rlmN (A4QF26)
- Corynebacterium jeikeium (strain K411): rlmN (Q4JV24)
- Coxiella burnetii (strain CbuG_Q212) (Coxiella burnetii (strain Q212)): rlmN (B6IZM7)
- Coxiella burnetii (strain CbuK_Q154) (Coxiella burnetii (strain Q154)): rlmN (B6J7Q9)
- Coxiella burnetii (strain Dugway 5J108-111): rlmN (A9KFV0)
- Coxiella burnetii (strain RSA 331 / Henzerling II): rlmN (A9NDW2)
- Coxiella burnetii (strain RSA 493 / Nine Mile phase I): rlmN (Q83C77)
- Crocosphaera subtropica (strain ATCC 51142 / BH68) (Cyanothece sp. (strain ATCC 51142)): rlmN (B1WU13)
- Cronobacter sakazakii (strain ATCC BAA-894) (Enterobacter sakazakii): rlmN (A7MGV3)
- Cupriavidus metallidurans (strain ATCC 43123 / DSM 2839 / NBRC 102507 / CH34) (Ralstonia metallidurans): rlmN (Q1LLI8)
- Cupriavidus necator (strain ATCC 17699 / DSM 428 / KCTC 22496 / NCIMB 10442 / H16 / Stanier 337) (Ralstonia eutropha): rlmN (Q0K959)
- Cupriavidus pinatubonensis (strain JMP 134 / LMG 1197) (Cupriavidus necator (strain JMP 134)): rlmN (Q46ZI0)
- Cutibacterium acnes (strain DSM 16379 / KPA171202) (Propionibacterium acnes): rlmN (Q6A7K4)
- Cytophaga hutchinsonii (strain ATCC 33406 / DSM 1761 / CIP 103989 / NBRC 15051 / NCIMB 9469 / D465): rlmN (Q11QF0)
- Dechloromonas aromatica (strain RCB): rlmN (Q47BR3)
- Deinococcus deserti (strain DSM 17065 / CIP 109153 / LMG 22923 / VCD115): rlmN (C1CVX7)
- Deinococcus geothermalis (strain DSM 11300 / CIP 105573 / AG-3a): rlmN (Q1J0P9)
- Deinococcus radiodurans (strain ATCC 13939 / DSM 20539 / JCM 16871 / CCUG 27074 / LMG 4051 / NBRC 15346 / NCIMB 9279 / VKM B-1422 / R1): rlmN (Q9RVT6)
- Delftia acidovorans (strain DSM 14801 / SPH-1): rlmN (A9BMV6)
- Desulfitobacterium hafniense (strain DSM 10664 / DCB-2): rlmN (B8FS78)
- Desulfitobacterium hafniense (strain Y51): rlmN (Q24U12)
- Desulforamulus reducens (strain ATCC BAA-1160 / DSM 100696 / MI-1) (Desulfotomaculum reducens): rlmN (A4J582)
- Desulforudis audaxviator (strain MP104C): rlmN (B1I501)
- Desulfosudis oleivorans (strain DSM 6200 / JCM 39069 / Hxd3) (Desulfococcus oleovorans): rlmN (A8ZV25)
- Desulfotalea psychrophila (strain LSv54 / DSM 12343): rlmN (Q6ALW1)
- Dichelobacter nodosus (strain VCS1703A): rlmN (A5EVN1)
- Dictyoglomus thermophilum (strain ATCC 35947 / DSM 3960 / H-6-12): rlmN (B5YF42)
- Dictyoglomus turgidum (strain DSM 6724 / Z-1310): rlmN (B8E0X3)
- Dinoroseobacter shibae (strain DSM 16493 / NCIMB 14021 / DFL 12): rlmN (A8LNF0)
- Ectopseudomonas mendocina (strain ymp) (Pseudomonas mendocina): rlmN (A4XY35)
- Edwardsiella ictaluri (strain 93-146): rlmN (C5BET4)
- Endomicrobium trichonymphae: rlmN (B1H070)
- Enterobacter sp. (strain 638): rlmN (A4WD95)
- Enterococcus faecalis (strain ATCC 700802 / V583): rlmN (Q833B6)
- Erwinia tasmaniensis (strain DSM 17950 / CFBP 7177 / CIP 109463 / NCPPB 4357 / Et1/99): rlmN (B2VE98)
- Erythrobacter litoralis (strain HTCC2594): rlmN (Q2N9J2)
- Escherichia coli (strain 55989 / EAEC): rlmN (B7LDA9)
- Escherichia coli (strain ATCC 8739 / DSM 1576 / NBRC 3972 / NCIMB 8545 / WDCM 00012 / Crooks): rlmN (B1IWE4)
- Escherichia coli (strain K12 / DH10B): rlmN (B1XAZ2)
- Escherichia coli (strain K12 / MC4100 / BW2952): rlmN (C4ZX92)
- Escherichia coli (strain K12): rlmN (P36979)
- Escherichia coli (strain SE11): rlmN (B6I589)
- Escherichia coli (strain SMS-3-5 / SECEC): rlmN (B1LNH2)
- Escherichia coli (strain UTI89 / UPEC): rlmN (Q1R8L6)
- Escherichia coli O127:H6 (strain E2348/69 / EPEC): rlmN (B7UGW3)
- Escherichia coli O139:H28 (strain E24377A / ETEC): rlmN (A7ZPW0)
- Escherichia coli O157:H7: rlmN (Q8XAA4)
- Escherichia coli O157:H7 (strain EC4115 / EHEC): rlmN (B5Z0Y6)
- Escherichia coli O17:K52:H18 (strain UMN026 / ExPEC): rlmN (B7N6A5)
- Escherichia coli O1:K1 / APEC: rlmN (A1AE55)
- Escherichia coli O45:K1 (strain S88 / ExPEC): rlmN (B7MI02)
- Escherichia coli O6:H1 (strain CFT073 / ATCC 700928 / UPEC): rlmN (Q8FF55)
- Escherichia coli O6:K15:H31 (strain 536 / UPEC): rlmN (Q0TEW8)
- Escherichia coli O7:K1 (strain IAI39 / ExPEC): rlmN (B7NRG7)
- Escherichia coli O8 (strain IAI1): rlmN (B7M7M1)
- Escherichia coli O81 (strain ED1a): rlmN (B7N304)
- Escherichia coli O9:H4 (strain HS): rlmN (A8A323)
- Escherichia fergusonii (strain ATCC 35469 / DSM 13698 / CCUG 18766 / IAM 14443 / JCM 21226 / LMG 7866 / NBRC 102419 / NCTC 12128 / CDC 0568-73): rlmN (B7LKC1)
- Exiguobacterium artemiae (strain DSM 17290 / CCUG 55495 / CIP 109462 / JCM 13490 / 255-15) (Exiguobacterium sibiricum): rlmN (B1YG36)
- Fervidobacterium nodosum (strain ATCC 35602 / DSM 5306 / Rt17-B1): rlmN (A7HNQ1)
- Finegoldia magna (strain ATCC 29328 / DSM 20472 / WAL 2508) (Peptostreptococcus magnus): rlmN (B0S143)
- Flavobacterium johnsoniae (strain ATCC 17061 / DSM 2064 / JCM 8514 / BCRC 14874 / CCUG 350202 / NBRC 14942 / NCIMB 11054 / UW101) (Cytophaga johnsonae): rlmN (A5FJ06)
- Flavobacterium psychrophilum (strain ATCC 49511 / DSM 21280 / CIP 103535 / JIP02/86): rlmN (A6H1B8)
- Francisella philomiragia subsp. philomiragia (strain ATCC 25017 / CCUG 19701 / FSC 153 / O#319-036): rlmN (B0U083)
- Francisella tularensis subsp. holarctica (strain FTNF002-00 / FTA): rlmN (A7NC58)
- Francisella tularensis subsp. holarctica (strain LVS): rlmN (Q2A3H3)
- Francisella tularensis subsp. holarctica (strain OSU18): rlmN (Q0BLY6)
- Francisella tularensis subsp. mediasiatica (strain FSC147): rlmN (B2SGH6)
- Francisella tularensis subsp. novicida (strain ATCC 15482 / CCUG 33449 / U112): rlmN (A0Q6H0)
- Francisella tularensis subsp. tularensis (strain FSC 198): rlmN (Q14HF5)
- Francisella tularensis subsp. tularensis (strain SCHU S4 / Schu 4): rlmN (Q5NG03)
- Francisella tularensis subsp. tularensis (strain WY96-3418): rlmN (A4IY03)
- Frankia alni (strain DSM 45986 / CECT 9034 / ACN14a): rlmN (Q0RDQ8)
- Frankia casuarinae (strain DSM 45818 / CECT 9043 / HFP020203 / CcI3): rlmN (Q2J713)
- Fusobacterium nucleatum subsp. nucleatum (strain ATCC 25586 / DSM 15643 / BCRC 10681 / CIP 101130 / JCM 8532 / KCTC 2640 / LMG 13131 / VPI 4355): rlmN (Q8RFZ9)
- Gemmatimonas aurantiaca (strain DSM 14586 / JCM 11422 / NBRC 100505 / T-27): rlmN (C1A949)
- Geobacillus kaustophilus (strain HTA426): rlmN (Q5L0S1)
- Geobacillus thermodenitrificans (strain NG80-2): rlmN (A4IM49)
- Geobacter metallireducens (strain ATCC 53774 / DSM 7210 / GS-15): rlmN (Q39S71)
- Geobacter sulfurreducens (strain ATCC 51573 / DSM 12127 / PCA): rlmN (Q74E53)
- Geotalea uraniireducens (strain Rf4) (Geobacter uraniireducens): rlmN (A5GEC2)
- Gillisella ampelina (strain ATCC BAA-846 / DSM 112012 / S4) (Agrobacterium vitis): rlmN (B9JU97)
- Gloeobacter violaceus (strain ATCC 29082 / PCC 7421): rlmN (Q7NIV3)
- Gluconobacter oxydans (strain 621H) (Gluconobacter suboxydans): rlmN (Q5FUA9)
- Granulibacter bethesdensis (strain ATCC BAA-1260 / CGDNIH1): rlmN (Q0BV08)
- Haemophilus ducreyi (strain 35000HP / ATCC 700724): rlmN (Q7VNZ4)
- Haemophilus influenzae (strain 86-028NP): rlmN (Q4QNH7)
- Haemophilus influenzae (strain ATCC 51907 / DSM 11121 / KW20 / Rd): rlmN (P44665)
- Haemophilus influenzae (strain PittEE): rlmN (A5UAC2)
- Hahella chejuensis (strain KCTC 2396): rlmN (Q2SDW1)
- Halalkalibacterium halodurans (strain ATCC BAA-125 / DSM 18197 / FERM 7344 / JCM 9153 / C-125) (Bacillus halodurans): rlmN (Q9K9Y8)
- Halorhodospira halophila (strain DSM 244 / SL1) (Ectothiorhodospira halophila (strain DSM 244 / SL1)): rlmN (A1WXZ3)
- Helicobacter acinonychis (strain Sheeba): rlmN (Q17ZF6)
- Helicobacter hepaticus (strain ATCC 51449 / 3B1): rlmN (Q7VGY9)
- Helicobacter pylori (strain ATCC 700392 / 26695) (Campylobacter pylori): rlmN (O25970)
- Helicobacter pylori (strain DSM 105292 / G27): rlmN (B5Z947)
- Helicobacter pylori (strain HPAG1): rlmN (Q1CRK2)
- Helicobacter pylori (strain J99 / ATCC 700824) (Campylobacter pylori J99): rlmN (Q9ZJI4)
- Helicobacter pylori (strain P12): rlmN (B6JNS0)
- Helicobacter pylori (strain Shi470): rlmN (B2UVG6)
- Heliobacterium modesticaldum (strain ATCC 51547 / Ice1): rlmN (B0TGT1)
- Herminiimonas arsenicoxydans: rlmN (A4G4J9)
- Herpetosiphon aurantiacus (strain ATCC 23779 / DSM 785 / 114-95): rlmN (A9AY55)
- Histophilus somni (strain 129Pt) (Haemophilus somnus): rlmN (Q0I3U8)
- Histophilus somni (strain 2336) (Haemophilus somnus): rlmN (B0UWR0)
- Hydrogenovibrio crunogenus (strain DSM 25203 / XCL-2) (Thiomicrospira crunogena): rlmN (Q31I07)
- Hyphomonas neptunium (strain ATCC 15444): rlmN (Q0BWY9)
- Idiomarina loihiensis (strain ATCC BAA-735 / DSM 15497 / L2-TR): rlmN (Q5QYC0)
- Jannaschia sp. (strain CCS1): rlmN (Q28VS6)
- Janthinobacterium sp. (strain Marseille) (Minibacterium massiliensis): rlmN (A6SZX3)
- Kineococcus radiotolerans (strain ATCC BAA-149 / DSM 14245 / SRS30216): rlmN (A6W7W9)
- Klebsiella pneumoniae subsp. pneumoniae (strain ATCC 700721 / MGH 78578): rlmN (A6TCD6)
- Klebsiella variicola (strain 342) (Klebsiella pneumoniae): rlmN (B5XNL2)
- Kocuria rhizophila (strain ATCC 9341 / DSM 348 / NBRC 103217 / DC2201): rlmN (B2GJ15)
- Koribacter versatilis (strain Ellin345): rlmN (Q1IRD1)
- Lachnoclostridium phytofermentans (strain ATCC 700394 / DSM 18823 / ISDg) (Clostridium phytofermentans): rlmN (A9KM95)
- Lachnospira eligens (strain ATCC 27750 / DSM 3376 / VPI C15-48 / C15-B4) (Eubacterium eligens): rlmN (C4Z523)
- Lactococcus lactis subsp. cremoris (strain MG1363): rlmN (A2RHR3)
- Lactococcus lactis subsp. cremoris (strain SK11): rlmN (Q032R6)
- Lactococcus lactis subsp. lactis (strain IL1403) (Streptococcus lactis): rlmN (Q9CJ27)
- Laribacter hongkongensis (strain HLHK9): rlmN (C1DD41)
- Lawsonia intracellularis (strain PHE/MN1-00): rlmN (Q1MQJ3)
- Legionella pneumophila (strain Corby): rlmN (A5IC42)
- Legionella pneumophila (strain Lens): rlmN (Q5WWH4)
- Legionella pneumophila (strain Paris): rlmN (Q5X516)
- Legionella pneumophila subsp. pneumophila (strain Philadelphia 1 / ATCC 33152 / DSM 7513): rlmN (Q5ZV93)
- Leptospira biflexa serovar Patoc (strain Patoc 1 / ATCC 23582 / Paris): rlmN (B0SPQ8)
- Leptospira biflexa serovar Patoc (strain Patoc 1 / Ames): rlmN (B0SGA8)
- Leptospira borgpetersenii serovar Hardjo-bovis (strain JB197): rlmN (Q04UG1)
- Leptospira borgpetersenii serovar Hardjo-bovis (strain L550): rlmN (Q04Z14)
- Leptospira interrogans serogroup Icterohaemorrhagiae serovar Lai (strain 56601): rlmN (Q8F7V1)
- Leptospira interrogans serogroup Icterohaemorrhagiae serovar copenhageni (strain Fiocruz L1-130): rlmN (Q72NP7)
- Leptothrix cholodnii (strain ATCC 51168 / LMG 8142 / SP-6) (Leptothrix discophora (strain SP-6)): rlmN (B1XXL6)
- Listeria innocua serovar 6a (strain ATCC BAA-680 / CLIP 11262): rlmN (Q92EH6)
- Listeria monocytogenes serotype 4a (strain HCC23): rlmN (B8DCJ5)
- Listeria monocytogenes serotype 4b (strain CLIP80459): rlmN (C1KZZ3)
- Listeria monocytogenes serotype 4b (strain F2365): rlmN (Q723G9)
- Listeria monocytogenes serovar 1/2a (strain ATCC BAA-679 / EGD-e): rlmN (Q8Y9P2)
- Listeria welshimeri serovar 6b (strain ATCC 35897 / DSM 20650 / CCUG 15529 / CIP 8149 / NCTC 11857 / SLCC 5334 / V8): rlmN (A0AFT6)
- Lysinibacillus sphaericus (strain C3-41): rlmN (B1HQE6)
- Magnetococcus marinus (strain ATCC BAA-1437 / JCM 17883 / MC-1): rlmN (A0LBZ1)
- Malacoplasma penetrans (strain HF-2) (Mycoplasma penetrans): rlmN (Q8EVK0)
- Mannheimia succiniciproducens (strain KCTC 0769BP / MBEL55E): rlmN (Q65R87)
- Maricaulis maris (strain MCS10) (Caulobacter maris): rlmN (Q0ATR3)
- Marinobacter nauticus (strain ATCC 700491 / DSM 11845 / VT8) (Marinobacter aquaeolei): rlmN (A1TZP7)
- Marinomonas sp. (strain MWYL1): rlmN (A6VV03)
- Mesorhizobium japonicum (strain LMG 29417 / CECT 9101 / MAFF 303099) (Mesorhizobium loti (strain MAFF 303099)): rlmN (Q98E86)
